o,p'-DDT
Mus musculus, Comparative Toxicogenomics Database, MeSH C016340

O,p'-DDT results in increased expression of mRNA:
- Aars1, Aqp8, Arpc1a, Atad3a, Atf4, Atp5f1b, Aven, C3, Capg, Ca2, Cct2, Cct4, Cct5, Cct7, Cd24a, Cdc25a, Cdk1, Cdk9, Cfb, Ciapin1, Cox5a, Cox6b1, Cpxm1, Crnkl1, Csnk2a1, Cyba, Cycs, Ddx39a, Des, Dnmt3a, Dstn, Dynll1, Eef1g, Eif2s2, Eif3g, Eif5, Elob, Eprs1, G0s2, Gspt1, Gzma, Hnrnpab, Hnrnpu, Hsp90aa1, Hspa4, Hspa8, Hspd1, Hsph1, Igf1, Krt13, Krt8, Lmna, Lyl1, Mafb, Maged1, Mmp23, Myh6, Myo5a, Myo5b, Ndufa1, Ndufs5, Ndufv2, Pabpc1, Pdcd2, Pdcd5, Pias2, Prpf8, Psma4, Psmb1, Psmb5, Psmc5, Psmd2, Ptprc, Sap18, Sertad2, Sf1, Sf3b3, Sfpq, Smn1, Smndc1, Sphk2, St14, Taf9b, Tcp1, Tomm20, Tubb2b, Tubb5, Ube2f, Ube2l3, Usp1 (PMID 24096037)
- Fos, Jun, Ptgs2 (PMID 18840457)
- Ahr, Cyp1a1 (PMID 28263910)
- Ltf, Pgr (PMID 9607801)
- Il6 (PMID 17035600)

O,p'-DDT affects the expression of mRNA:
- Ahr, Apoa4, Casp9, Ccnb2, Ccnd1, Ccng2, Cdkn1a, CES2, Cyp17a1, Cyp1a1, Cyp1a2, Cyp2b10, Cyp2b13, Cyp2b9, Cyp2c39, Cyp2c55, Cyp51, Cyp7a1, Cyp7b1, Fas, Gadd45a, Gadd45b, Gclm, Gsr, Gsta1, Gsta2, Gstm2, Gstt3, Hmox2, Insig2, Mdm2, Nqo1, Nr1i2, Nr1i3, Srebf1, Stmn1, Tnfrsf19, Ugt2b35 (PMID 18925944)

O,p'-DDT results in decreased expression of mRNA:
- Apip, Ccnd2, Dcn, Fxyd4, Rere, Sptbn1 (PMID 24096037)
- Arnt, Cyp19a1, Esr1, Esr2 (PMID 28263910)

O,p'-DDT results in increased expression of protein:
- C3, Ltf (PMID 11390168)
- Ahr (PMID 28263910)
- Ptgs2 (PMID 18840457)

O,p'-DDT results in increased expression of:
- Il1b, Il6, Nos2, Tnf (PMID 15104118)

O,p'-DDT results in decreased expression of protein:
- Arnt, Esr2 (PMID 28263910)

O,p'-DDT results in decreased methylation of gene:
- Ahr (PMID 28263910)

O,p'-DDT binds to protein:
- Esr1 (PMID 11162928)

Interactions in context:
- o,p'-DDT promotes the reaction [AHR protein binds to CYP1A1 promoter] (PMID 12176094)
- [o,p'-DDT co-treated with DDT] results in increased expression of ATP1A1 mRNA (PMID 27325568)
- o,p'-DDT inhibits the reaction [Tetrachlorodibenzodioxin results in increased activity of CYP1A1 protein] (PMID 12176094)
- o,p'-DDT inhibits the reaction [Tetrachlorodibenzodioxin results in increased expression of CYP1A1 mRNA] (PMID 12176094)
- o,p'-DDT results in increased expression of and results in increased activity of FOS protein (PMID 18840457)
- [DDT co-treated with o,p'-DDT] results in decreased expression of IL1B mRNA (PMID 12007859)
- o,p'-DDT results in increased expression of and results in increased activity of JUN protein (PMID 18840457)
- Fulvestrant inhibits the reaction [o,p'-DDT results in increased expression of LTF mRNA] (PMID 9607801)
- 2-(2-amino-3-methoxyphenyl)-4H-1-benzopyran-4-one inhibits the reaction [o,p'-DDT results in increased phosphorylation of and results in increased activity of MAPK1 protein] (PMID 18840457)
- o,p'-DDT results in increased phosphorylation of and results in increased activity of MAPK1 protein (PMID 18840457)
- 2-(2-amino-3-methoxyphenyl)-4H-1-benzopyran-4-one inhibits the reaction [o,p'-DDT results in increased phosphorylation of and results in increased activity of MAPK3 protein] (PMID 18840457)
- o,p'-DDT results in increased phosphorylation of and results in increased activity of MAPK3 protein (PMID 18840457)
- o,p'-DDT results in increased phosphorylation of and results in increased activity of MAPK8 protein (PMID 18840457)
- pyrazolanthrone inhibits the reaction [o,p'-DDT results in increased phosphorylation of and results in increased activity of MAPK8 protein] (PMID 18840457)
- o,p'-DDT results in increased phosphorylation of and results in increased activity of MAPK9 protein (PMID 18840457)
- pyrazolanthrone inhibits the reaction [o,p'-DDT results in increased phosphorylation of and results in increased activity of MAPK9 protein] (PMID 18840457)
- [DDT co-treated with o,p'-DDT] results in decreased expression of NOS2 mRNA (PMID 12007859)
- o,p'-DDT binds to and results in increased activity of NR1I2 protein (PMID 21115097, 33049310)
- 2-(2-amino-3-methoxyphenyl)-4H-1-benzopyran-4-one inhibits the reaction [o,p'-DDT results in increased expression of PTGS2 mRNA] (PMID 18840457)
- 2-(2-amino-3-methoxyphenyl)-4H-1-benzopyran-4-one inhibits the reaction [o,p'-DDT results in increased expression of PTGS2 protein] (PMID 18840457)
- 2-(4-morpholinyl)-8-phenyl-4H-1-benzopyran-4-one inhibits the reaction [o,p'-DDT results in increased expression of PTGS2 mRNA] (PMID 18840457)
- 2-(4-morpholinyl)-8-phenyl-4H-1-benzopyran-4-one inhibits the reaction [o,p'-DDT results in increased expression of PTGS2 protein] (PMID 18840457)
- [o,p'-DDT results in increased expression of PTGS2 protein] which results in increased chemical synthesis of Dinoprostone (PMID 18840457)
- pyrazolanthrone inhibits the reaction [o,p'-DDT results in increased expression of PTGS2 mRNA] (PMID 18840457)
- pyrazolanthrone inhibits the reaction [o,p'-DDT results in increased expression of PTGS2 protein] (PMID 18840457)
- SB 203580 inhibits the reaction [o,p'-DDT results in increased expression of PTGS2 mRNA] (PMID 18840457)
- SB 203580 inhibits the reaction [o,p'-DDT results in increased expression of PTGS2 protein] (PMID 18840457)
- Wortmannin inhibits the reaction [o,p'-DDT results in increased expression of PTGS2 mRNA] (PMID 18840457)
- Wortmannin inhibits the reaction [o,p'-DDT results in increased expression of PTGS2 protein] (PMID 18840457)
- [o,p'-DDT co-treated with DDT] results in increased expression of SLC12A2 mRNA (PMID 27325568)
- [o,p'-DDT co-treated with DDT] results in increased expression of SLC8A1 mRNA (PMID 27325568)
- [o,p'-DDT co-treated with DDT] results in increased expression of SLC9A1 mRNA (PMID 27325568)
- [o,p'-DDT co-treated with DDT] results in increased expression of SLC9A2 mRNA (PMID 27325568)
- [o,p'-DDT co-treated with DDT] results in increased expression of SLC9A3 mRNA (PMID 27325568)
- [DDT co-treated with o,p'-DDT] results in decreased expression of TNF mRNA (PMID 12007859)
- o,p'-DDT inhibits the reaction [Hydrocortisone results in increased expression of TSC22D3 mRNA] (PMID 26647222)

Effects on cell and tissue processes:
- o,p'-DDT results in decreased DNA methylation, in Brain (PMID 28263910)
- o,p'-DDT results in increased DNA methylation, in Embryo, Mammalian, Stem Cells (PMID 33865946)
